RLF
Type: protein
Organism: Homo sapiens
Identifier: Q13129
Protein name: Zinc finger protein Rlf

Targets:
- RLF up-regulates the activity of RIN1 by binding. PMID 10545207
- RLF up-regulates the activity of RIT1 by binding. PMID 10545207